# Quinomycin A
KEGG compound C15722
Also called: Echinomycin

Properties:
- Formula: C51H64N12O12S2
- Exact mass: 1100.4208
- Mol weight: 1101.26
- Sequence: 0 QA  1 D-Ser  2 Ala  3 Cys  4 Val  (Dimer)
- Type: NRP
- Organism: Streptomyces echinatus
- Gene: 0 TrsI [UP:Q5PT48]; 1-2 TrsII [UP:Q5PT49]; 3 TrsIII [UP:Q5PT47]; 4 TrsIV

Comment:
- 3 Cys is modified by N-methyl. (i.e. N-Methylcysteine, MeCys)
- 4 Val is modified by N-methyl. (i.e. N-Methylvaline, MeVal)

Cross-references:
- CAS: 512-64-1
- PubChem: 47205048
- NIKKAJI: J34.323D
